8-isoprostaglandin A2
Rattus norvegicus, Comparative Toxicogenomics Database, MeSH C117466

Interactions in context:
- GSTA4 protein affects the metabolism of 8-isoprostaglandin A2 (PMID 14727915)
- GSTA4 protein affects the metabolism of and results in decreased activity of 8-isoprostaglandin A2 (PMID 12230403)
